An inventory of peroxisomal proteins and pathways in Drosophila melanogaster
PMC3443258

Automatic matches of the figure's words to Homo sapiens gene names (unchecked): ACY1, GNPAT, AGPS
